Organism: Gallus gallus

Ligands in cell-cell communication lists:
APP: listed by ConnectomeDB2025; inferred from the human pair; PMID 15084524
COL18A1: listed by ConnectomeDB2025; inferred from the human pair; PMID 11336704
LRRTM4: listed by ConnectomeDB2025; inferred from the human pair; PMID 23911103
SHH (Sonic hedgehog protein): listed by ConnectomeDB2025; PMID 23931997
SLIT1: listed by ConnectomeDB2025; inferred from the human pair; PMID 10364234
SLIT2: listed by ConnectomeDB2025; inferred from the human pair; PMID 10364234, 11375980
VEGFA (Vascular endothelial growth factor A): listed by ConnectomeDB2025; inferred from the human pair; PMID 10196157

Receptor: GPC1
Protein name: Glypican-1